Organisms with evidence: Plasmodium falciparum
Source: MetaCyc
The source copy stores no step order; order and directions below are inferred from shared metabolites.

Steps:
1. H2O + a hemoglobin => a globin fragment + ferriheme b (EC 3.4.23.38)
   enzyme: hemoglobin aspartic proteinase [Plasmodium falciparum], encoded by plasmepsin-1 (P39898)
2. a hemoglobin + H2O => 2 globin fragment + ferriheme b (EC 3.4.23.39)
   enzyme: hemoglobin aspartic proteinase [Plasmodium falciparum], encoded by plasmepsin-2 (P46925)
3. a globin fragment + H2O => 2 large peptide (>20 AA)
   enzyme: homoglobinase [Plasmodium falciparum], encoded by falcipain-2' (PF3D7_1115300), falcipain-3 (Q9NB39)
   enzyme: hemoglobin aspartic protease [Plasmodium falciparum], encoded by plasmepsin-4 (Q17SB2); inhibited by pepstatin A
   enzyme: hemoglobinase [Plasmodium falciparum], encoded by falcipain-2 (Q9N6S8)
   enzyme: hemoglobin histo-aspartic protease [Plasmodium falciparum], encoded by hap (PFHG_00466); inhibited by phenylmethanesulfonyl fluoride, pepstatin A
   follows step 1
4. a large peptide (>20 AA) + H2O => 2 small peptide
   enzyme: hemoglobin metallopeptidase [Plasmodium falciparum], encoded by FLN (PF3D7_1360800); cofactors: Zn2+
5. a small peptide + H2O => 2 dipeptide (EC 3.4.11.-)
   enzyme: dipeptidyl aminopeptidase [Plasmodium falciparum], encoded by DPAP1 (PF11_0174)
6. 2 ferriheme b => β-hematin (EC 4.99.1.8)
   enzyme: heme ligase [Plasmodium falciparum], encoded by HDP (PF14_0446)
   follows step 1, 2
7. β-hematin => hemozoin (spontaneous)

Genes (10): plasmepsin-1, plasmepsin-2, falcipain-2', plasmepsin-4, falcipain-2, falcipain-3, hap, FLN, DPAP1, HDP

The pathway described above is: hemoglobin degradation

Identifier: PWY-6423
Pathway class: Protein Degradation
Expected taxonomic range: Plasmodium
